Curated chemical-gene interactions, Comparative Toxicogenomics Database
Organism: Rattus norvegicus

Effects on cell and tissue processes:
- the compound results in increased autophagy, in Fibroblasts, Cell Line (PMID 19325567)

Compound: xestospongin B (MeSH C078549)
